A human signalling or metabolic network element (an asterisk marks a variant)

Definition:
MCPH1 -> NCAPG2 // SMC2

Steps:
1. MCPH1 activates NCAPG2.
2. NCAPG2 has lost its interaction with SMC2.

Genes:
* MCPH1; microcephalin 1 (GeneID 79648)
* NCAPG2; non-SMC condensin II complex subunit G2 (GeneID 54892)
* SMC2; structural maintenance of chromosomes 2 (GeneID 10592)

The network described above: Inhibition of condensin II association
KEGG network element N01498, Homo sapiens
Type: Reference

Network maps:
* Chromosome cohesion and segregation (nt06512)

References:
* Houlard M et al. MCPH1 inhibits Condensin II during interphase by regulating its SMC2-Kleisin interface. Elife 10:e73348 (2021) PMID:34850681
